Thermozeaxanthin-13 (cpd14680) in ModelSEED biochemistry

formula C59H90O8, charge 0, mass 926.0; SMILES CC1=C(/C=C/C(C)=C/C=C/C(C)=C/C=C/C=C(C)/C=C/C=C(C)/C=C/C2=C(C)C[C@@H](OC3O[C@H](COC(=O)CCCCCCCCCC(C)C)[C@@H](O)[C@H](O)[C@H]3O)CC2(C)C)C(C)(C)C[C@H](O)C1; InChIKey HHINJQKIQDURLW-UKHFUHSISA-N

KEGG C15956; MetaCyc CPD-19671

Formed in:
- Thermocryptoxanthin-11 => Thermozeaxanthin-13 (rxn07419)
- Thermobiszeaxanthin-13-13 => Thermozeaxanthin-13 (rxn07425)
Consumed in:
- Thermozeaxanthin-13 => Zeaxanthin (rxn07422)